Organism: Candida glabrata CBS138
Source: YEASTRACT+
Targets: 86 genes: 0 with DNA binding evidence, 86 with expression evidence, 0 with both
Sign: positive means that the factor raises the gene's expression

RT-PCR - wt vs TF mutant (indirect evidence; PMID 28615656). Strain CBS138. Condition: YPD. Genes positively regulated (2):
ATP2, COX12

RT-PCR - wt vs TF mutant (indirect evidence; PMID 28615656). Strain CBS138. Condition: Iron excess (2mM FeSO4 for 30 min). Genes positively regulated (2):
ATP2, COX12

RT-PCR - wt vs TF mutant (indirect evidence; PMID 28615656). Strain CBS138. Condition: YPG growth. Genes positively regulated (2):
ATP2, COX12

Microarray analysis - wt vs TF mutant (indirect evidence; PMID 34900750). Strain HTL. Condition: CSM  Medium + 2mM iron sulfate, 1h. Genes negatively regulated (3):
CAGL0E05676g, GLT1, SUN4

Microarray analysis - wt vs TF mutant (indirect evidence; PMID 34900750). Strain HTL. Condition: YPGly , 1h. Genes negatively regulated (4):
CAGL0I02178g, CAGL0J07128g, CYB2, SUN4

Microarray analysis - wt vs TF mutant (indirect evidence; PMID 34900751). Strain HTL. Condition: YPGly , 1h. Genes negatively regulated (1):
GRX4

Microarray analysis - wt vs TF mutant (indirect evidence; PMID 34900752). Strain HTL. Condition: YPGly , 1h. Genes negatively regulated (1):
CAGL0J09680g

Microarray analysis - wt vs TF mutant (indirect evidence; PMID 34900753). Strain HTL. Condition: YPGly , 1h. Genes negatively regulated (1):
CCC1

Microarray analysis - wt vs TF mutant (indirect evidence; PMID 34900754). Strain HTL. Condition: YPGly , 1h. Genes negatively regulated (1):
GLT1

Microarray analysis - wt vs TF mutant (indirect evidence; PMID 34900750). Strain HTL. Condition: CSM  Medium + 2mM iron sulfate, 1h. Genes positively regulated (83):
ACO1, ATP1, ATP16, ATP2, ATP7, CAGL0A01045g, CAGL0A01111g, CAGL0A03036g, CAGL0A04697g, CAGL0B00396g, CAGL0B01875g, CAGL0B02431g, IDP2, CCC1, CAGL0C01325g, CAGL0C01793g, CAGL0C02623g, SDH2, CAGL0D01958g, CAGL0D05192g, KGD2, CAGL0E01705g, ISA1, CAGL0E06424g, CAGL0F00231g,
CAGL0F04213g, CAGL0F04565g, CAGL0F04807g, SDH4, IDH1, CAGL0G07711g, CAGL0G07799g, CAGL0G08041g, GRX4, CAGL0G08195g, KGD1, CAGL0G10131g, CAGL0G10153g, CAGL0H01397g, CAGL0H02491g, CIT1, CAGL0H05489g, CAGL0H06699g, CAGL0H07023g, CAGL0H09328g, CAGL0I00572g, CAGL0I01320g, CAGL0I02178g, ATP3, CAGL0I06270g,
MDM34, IDH2, CAGL0I07969g, CAGL0I09262g, SDH1, CAGL0J01699g, ICL1, CAGL0J06204g, CAGL0J06380g, CAGL0J07128g, CAGL0J09680g, CAGL0J09900g, CAGL0J11682g, CAGL0K02409g, CAGL0K02893g, CAGL0K05093g, CAGL0K07315g, CAGL0K07876g, CAGL0K10516g, CAGL0K12056g, CAGL0L05280g, CAGL0L06160g, CAGL0L06204g, CAGL0M10549g, COX12,
COX6, CYB2, CYC1, CYT1, IRC15, MDH1, RIP1, RPM2

Microarray analysis - wt vs TF mutant (indirect evidence; PMID 34900750). Strain HTL. Condition: YPGly , 1h. Genes positively regulated (78):
ACO1, ATP1, ATP16, ATP2, ATP7, CAGL0A01045g, CAGL0A01111g, CAGL0A03036g, CAGL0A04697g, CAGL0B00396g, CAGL0B01875g, CAGL0B02431g, IDP2, CAGL0C01325g, CAGL0C01793g, CAGL0C02623g, SDH2, CAGL0D01958g, CAGL0D05192g, KGD2, CAGL0E01705g, ISA1, CAGL0E05676g, CAGL0E06424g, CAGL0F00231g,
CAGL0F04213g, CAGL0F04565g, CAGL0F04807g, SDH4, IDH1, CAGL0G07711g, CAGL0G07799g, CAGL0G08041g, CAGL0G08195g, KGD1, CAGL0G10131g, CAGL0G10153g, CAGL0H01397g, CAGL0H02491g, CIT1, CAGL0H05489g, CAGL0H06699g, CAGL0H07023g, CAGL0H09328g, CAGL0I00572g, CAGL0I01320g, ATP3, CAGL0I06270g, MDM34, IDH2,
CAGL0I07969g, CAGL0I09262g, SDH1, CAGL0J01699g, ICL1, CAGL0J06204g, CAGL0J06380g, CAGL0J09900g, CAGL0J11682g, CAGL0K02409g, CAGL0K02893g, CAGL0K05093g, CAGL0K07315g, CAGL0K07876g, CAGL0K10516g, CAGL0K12056g, CAGL0L05280g, CAGL0L06160g, CAGL0L06204g, CAGL0M10549g, COX12, COX6, CYC1, CYT1, IRC15,
MDH1, RIP1, RPM2

Regulon: HAP4 regulon
Systematic name: CAGL0K08624g
